Pathway figure: Translational Control of COVID-19 and Its Therapeutic Implication
Paper: Translational Control of COVID-19 and Its Therapeutic Implication. Dejiu Zhang, et al. Front Immunol. 2022;13:857490. PMC9002053, F3
Possible Homo sapiens genes, matched automatically to the figure's text: ELF2, ELF5, EIF5, ELF3, SRP54, ELF1, EIF4B, XRN1, MAVS, IRF3, TBK1, STAT1, STAT2, IRF9

Caption: Model of SARS-CoV-2 regulating host gene expression. (1) NSP1 binds to the 40S ribosomal subunit and blocks mRNA entry channels, thereby blocking global mRNA translation. (2) NSP1 induces endonucleolytic cleavage and subsequent degradation of host mRNA via the Xrn1-mediated 5’-3’ exonucleolytic mRNA degradation pathway, and these activities are dependent on binding of NSP1 to 40S ribosomes. (3) Inhibition of nuclear mRNA export. NSP1 interacts with the host mRNA export receptor to inhibit nuclear export of cellular mRNA. ORF6 alters the nuclear pore complex by interacting with the export complex thereby preventing the bidirectional translocation of cellular mRNAs. (4) A model how SARS-CoV-2 suppresses host immune responses. NSP1, NSP16, N, ORF6 and ORF9b antagonize the host’s antiviral response and allow the virus replication robustly. SARS-CoV-2 induced activation of PKR inhibits the initiation of eukaryotic translation by phosphorylating the IF2α. dsRNA, double-stranded RNA; IFN, interferon; IRF3, interferon regulatory factor 3; MAVS, mitochondrial antiviral signaling protein; Tom70, outer mitochondrial membrane protein 70; TBK1, TANK-binding kinase 1; STAT1, signal transducer and activator of transcription 1; PKR, protein kinase receptor; eIF2, α subunit of initiation factor 2; SRP54, signal recognition particle 54; RIGs, interferon-stimulated genes.
